Data on one enzyme class from the literature (BRENDA)
Reaction: 4'-methoxyisoflavan-2',4,7-triol = (-)-medicarpin + H2O

Natural substrates and products:
- 7,2'-dihydroxy-4'-methoxyisoflavanol -> (-)-medicarpin + H2O; Medicago truncatula, Medicago truncatula A17 [Liu 2017]

Substrates and products:
- 7,2-dihydroxy-4-methoxyisoflavanol -> (-)-medicarpin + H2O; Medicago sativa [Guo 1994b]
- 7,2-dihydroxy-4-methoxyisoflavanol -> (-)-medicarpin + H2O (product: i.e. 6aR,11aR-medicarpin); Medicago sativa [Guo 1994a]

KM:
- 0.05 mM for 7,2-dihydroxy-4-methoxyisoflavanol (pH 6.0, 30°C); Medicago sativa [Guo 1994b]

Specific activity:
- 2020 µmol/min/mg (pH 6.0, 30°C); Medicago sativa [Guo 1994b]

Function:
- malfunction (the ethylene-insensitive strain A17 mutant sickle (skl) with a point mutation in the EIN2 gene is highly susceptible to Rhizoctonia solani strain AG8 and shows no transcriptional response of the isoflavonoid-related genes. The skl mutant of strain A17 shows no induction of the amounts of medicarpin or 7,4'-dihydroxyflavone, by ethylene, but accumulates isoprenoid precursors of the defense molecules, e.g. the precursor of medicarpin. Overexpression of the isoflavonoid pathway increases the resistance against root pathogen Rhizoctonia solani strain AG8. No compensation of the phenotype by medicarpin addition); Medicago truncatula [Liu 2017]
- physiological function (7,2-dihydroxy-4-methoxyisoflavanol dehydratase is the final enzyme in medicarpin biosynthesis in alfalfa); Medicago sativa [Guo 1994a]
- physiological function (strain A17 shows accumulation of phytoalexin medicarpin, as well as of other isoflavonoid-related compounds like liquiritigenin, formononetin, and biochanin A. The strain is resistant against Rhizoctonia solani infection. Medicarpin is derived from the isoflavonoid-based biosynthesis pathway and involved in plant defense. Rhizoctonia solani strain AG8 infection induces the defense genes by production of ethylene. The enzyme is involved in ethylene-iduced plant defense against root pathogens); Medicago truncatula [Liu 2017]

Expression:
- up-regulated (the activities of vestitone reductase and 7,2'-dihydroxy-4'-methoxyisoflavanol dehydratase increase approximately 3fold 6 hours after elicitor treatment in alfalfa suspension cell culture. The activities remain at maximal levels for 40 hours, correlating with a steady increase in the medicarpin content of the cells); Medicago sativa [Guo 1994a]
- up-regulated (the enzyme expression is induced in roots by ethylene); Medicago truncatula [Liu 2017]

Source tissue:
- callus; Medicago sativa [Guo 1994a]
- cell suspension culture; Medicago sativa [Guo 1994a]
- root; Medicago truncatula [Liu 2017]

Variants:
- the skl mutant of strain A17 shows no induction of the enzyme, or amounts of medicarpin or 7,4'-dihydroxyflavone, by ethylene, but accumulates isoprenoid precursors of the defense molecules, e.g. the precursor of medicarpin. Overexpression of the isoflavonoid pathway increases the resistance against root pathogen Rhizoctonia solani strain AG8. No compensation of the phenotype by medicarpin addition; Medicago truncatula [Liu 2017]

Molecular weight:
- 38000 Da (gel filtration); Medicago sativa [Guo 1994b]
- 38000 Da (gel filtration, mixture of vestitone reductase and 7,2-dihydroxy-4-methoxyisoflavanol dehydratase, presence of 100 mM KCl); Medicago sativa [Guo 1994a]
- 70000 Da (gel filtration, mixture of vestitone reductase and 7,2-dihydroxy-4-methoxyisoflavanol dehydratase, absence of KCl); Medicago sativa [Guo 1994a]

pH optimum:
- 6; Medicago sativa [Guo 1994b]
- 6 (assay at); Medicago sativa [Guo 1994a]

Temperature optimum:
- 30 °C; Medicago sativa [Guo 1994b]
- 30 °C (assay at); Medicago sativa [Guo 1994a]

Purification:
- partial; Medicago sativa [Guo 1994b]

Enzyme: EC 4.2.1.139: medicarpin synthase.
Class: Lyases > Carbon-oxygen lyases > Hydro-lyases
Synonyms: 2',7-dihydroxy-4'-methoxyisoflavanol dehydratase, 7,2'-dihydroxy-4'-methoxyisoflavanol dehydratase, 7,2-dihydroxy-4-methoxyisoflavanol dehydratase, DMI dehydratase, DMID, medicarpan synthase
KEGG pathways: Biosynthesis of secondary metabolites; Isoflavonoid biosynthesis
MetaCyc pathways: (-)-glycinol biosynthesis; (-)-maackiain biosynthesis; (-)-medicarpin biosynthesis
Protein:
- Medicago sativa, Medicago truncatula, Medicago truncatula A17 [Guo 1994a, Guo 1994b, Liu 2017]
Names used:
- 7,2-dihydroxy-4-methoxyisoflavanol dehydratase; Medicago sativa [Guo 1994a]
- DMI dehydratase; Medicago sativa [Guo 1994a]

References:
[Guo 1994a] Guo, L.; Dixon, R.A.; Paiva, N.L. The pterocarpan synthase of alfalfa: association and co-induction of vestitone reductase and 7,2-dihydroxy-4-methoxy-isoflavanol (DMI) dehydratase, the two final enzymes in medicarpin biosynthesis (1994), FEBS Lett., 356, 221-225.
[Guo 1994b] Guo, L.; Dixon, R.A.; Paiva, N.L. Conversion of vestitone to medicarpin in alfalfa (Medicago sativa L.) is catalyzed by two independent enzymes. Identification, purification, and characterization of vestitone reductase and 7,2-dihydroxy-4-methoxyisoflavanol dehydratase (1994), J. Biol. Chem., 269, 22372-22378.
[Liu 2017] Liu, Y.; Hassan, S.; Kidd, B.N.; Garg, G.; Mathesius, U.; Singh, K.B.; Anderson, J.P. Ethylene signaling is important for isoflavonoid-mediated resistance to Rhizoctonia solani in roots of Medicago truncatula (2017), Mol. Plant Microbe Interact., 30, 691-700 .